L-lysine biosynthesis via DAP pathway in Actinobacillus succinogenes (strain ATCC 55618 / DSM 22257 / CCUG 43843 / 130Z)

Class: Amino-acid biosynthesis

Sub-pathway: (S)-tetrahydrodipicolinate from L-aspartate
Step 4 of 4: 4-hydroxy-tetrahydrodipicolinate reductase, gene dapB (Asuc_1483), UniProt A6VPE4, EC 1.17.1.8
  (S)-2,3,4,5-tetrahydrodipicolinate + NAD(+) + H2O = (2S,4S)-4-hydroxy-2,3,4,5-tetrahydrodipicolinate + NADH + H(+) [RHEA:35323]
  (S)-2,3,4,5-tetrahydrodipicolinate + NADP(+) + H2O = (2S,4S)-4-hydroxy-2,3,4,5-tetrahydrodipicolinate + NADPH + H(+) [RHEA:35331]
  Location: Cytoplasm
  Function: Catalyzes the conversion of 4-hydroxy-tetrahydrodipicolinate (HTPA) to tetrahydrodipicolinate.
  Evidence for the pathway: by sequence model

Sub-pathway: LL-2,6-diaminopimelate from (S)-tetrahydrodipicolinate (succinylase route)
Step 1 of 3: 2,3,4,5-tetrahydropyridine-2,6-dicarboxylate N-succinyltransferase, gene dapD (Asuc_1388), UniProt A6VP50, EC 2.3.1.117
  (S)-2,3,4,5-tetrahydrodipicolinate + succinyl-CoA + H2O = (S)-2-succinylamino-6-oxoheptanedioate + CoA [RHEA:17325]
  Location: Cytoplasm
  Evidence for the pathway: by sequence model
Step 3 of 3: Succinyl-diaminopimelate desuccinylase, gene dapE (Asuc_0807), UniProt A6VMI0, EC 3.5.1.18
  N-succinyl-(2S,6S)-2,6-diaminopimelate + H2O = (2S,6S)-2,6-diaminopimelate + succinate [RHEA:22608]
  Cofactors: Zn(2+), Co(2+)
  Evidence for the pathway: by sequence model

Sub-pathway: DL-2,6-diaminopimelate from LL-2,6-diaminopimelate
Step 1 of 1: Diaminopimelate epimerase, gene dapF (Asuc_1968), UniProt A6VQR8, EC 5.1.1.7
  (2S,6S)-2,6-diaminopimelate = meso-2,6-diaminopimelate [RHEA:15393]
  Location: Cytoplasm
  Function: Catalyzes the stereoinversion of LL-2,6-diaminopimelate (L,L-DAP) to meso-diaminopimelate (meso-DAP), a precursor of L-lysine and an essential component of the bacterial peptidoglycan.
  Evidence for the pathway: by sequence model
